Representative scheme of the action of taurine in skeletal muscle fiber
Taurine: the appeal of a safe amino acid for skeletal muscle disorders. Annamaria De Luca, et al. J Transl Med. 2015;13:243. PMC4513970, F3

Representative scheme of the action of taurine in skeletal muscle fiber. It is shown the TauT carrier which works to maintain high intracellular taurine level, along with the actions that taurine exerts on membrane channels, sarcoplasmic reticulum, mitocondria and possibly gene expression. Putative binding sites for taurine are shown (1) on ClC-1 channel and (2) as local anesthetic drug binding site. Arrows indicate a general stimulating action while dotted lines are for inhibitory effects or yet undefined pathways. A pathway for taurine efflux under stress conditions (ischemia, osmotic stress, etc.) likely via the volume-sensitive organic anion channel (VSOAC) is also shown.
